LTA: innate immunity interactions
Curated in InnateDB. Organism: Homo sapiens.

- Complex of 3 interactors (physical association). coimmunoprecipitation, T cell, PMID 8171323
- LTA physically interacts with TNFRSF1A (physical interaction). x-ray crystallography, PMID 8387891; coimmunoprecipitation, T cell, PMID 8171323; x-ray crystallography, PMID 8381494; pull down, PMID 8288897; pull down, PMID 1310388; pull down, PMID 8182064
- TNFRSF14 interacts with LTA (physical association). solid phase assay, PMID 11164894